Organism: Aspergillus campestris (strain IBT 28561)

Member: Nonribosomal peptide synthetase ungA', gene ungA', UniProt A0A2I1D2N0, EC 6.3.2.-
  Function: Nonribosomal peptide synthetase; part of the gene cluster that mediates the biosynthesis of the unguisins, gamma-aminobutyric acid (GABA)-containing fungal cyclic heptapeptides with the amino acid sequence cyclo-(D-Ala1-D-Val2-L-Leu3-beta-MePhe4-D-Ala5-D-Trp6-GABA7) for unguisin H and cyclo-(D-Ala1-D-Ala2-L-Leu3-beta-MePhe4-D-Ala5-D-Trp6-GABA7) for unguisin I (PubMed:36715406). UngA' is the main enzyme within the cluster which condenses the 7 residues using its respective 7 modules (Probable). The terminal condensation domain (Ct) is involved in cyclization with D-alanine and thereby releasing of unguisins H and I (Probable). The alanine racemase ungC' provides D-alanine, which is then accepted by the first adenylation domain of ungA', whereas the methyltransferase ungE' provides the (2R,3R)-beta-methylphenylalanine residue incorporated by the module 4 (Probable). Finally, the hydrolase ungD' catalyzes the hydrolysis between the D-tryptophan and GABA residues of unguisins H and I to produce the corresponding linear peptides (Probable).
  Evidence for the pathway: curator inference (PMID:36715406)
Member: Alanine racemase ungC', gene ungC', UniProt A0A2I1D2M7, EC 5.1.1.1
  L-alanine = D-alanine [RHEA:20249]
  Cofactors: pyridoxal 5'-phosphate
  Function: Alanine racemase; part of the gene cluster that mediates the biosynthesis of the unguisins, gamma-aminobutyric acid (GABA)-containing fungal cyclic heptapeptides with the amino acid sequence cyclo-(D-Ala1-D-Val2-L-Leu3-beta-MePhe4-D-Ala5-D-Trp6-GABA7) for unguisin H and cyclo-(D-Ala1-D-Ala2-L-Leu3-beta-MePhe4-D-Ala5-D-Trp6-GABA7) for unguisin I (PubMed:36715406). Within the pathway, the alanine racemase ungC' catalyzes the interconversion of L-alanine and D-alanine, providing the D-alanine which is accepted by the first adenylation domain of the nonribosomal peptide synthetase (NRPS) ungA' (Probable). ', The methyltransferase ungE' provides the (2R,3R)-beta-methylphenylalanine residue incorporated by the module 4 of ungA' (Probable). UngA' is the main enzyme within the cluster which condenses the 7 residues using its respective 7 modules (Probable). The terminal condensation domain (Ct) is involved in cyclization with D-alanine and thereby releasing of unguisins H and I (Probable). Finally, the hydrolase ungD' catalyzes the hydrolysis between the D-tryptophan and GABA residues of unguisins H and I to produce the corresponding linear peptides (Probable).
  Evidence for the pathway: curator inference (PMID:36715406)
Member: Unguisins hydrolase ungD', gene ungD', UniProt A0A2I1D2N1, EC 3.4.-.-
  Function: Hydrolase; part of the gene cluster that mediates the biosynthesis of the unguisins, gamma-aminobutyric acid (GABA)-containing fungal cyclic heptapeptides with the amino acid sequence cyclo-(D-Ala1-D-Val2-L-Leu3-beta-MePhe4-D-Ala5-D-Trp6-GABA7) for unguisin H and cyclo-(D-Ala1-D-Ala2-L-Leu3-beta-MePhe4-D-Ala5-D-Trp6-GABA7) for unguisin I (PubMed:36715406). Within the pathway, the hydrolase ungD' catalyzes the hydrolysis between the D-tryptophan and GABA residues of unguisins H and I to produce the corresponding linear peptides (Probable). The alanine racemase ungC' catalyzes the interconversion of L-alanine and D-alanine, providing the D-alanine which is accepted by the first adenylation domain of the nonribosomal peptide synthetase (NRPS) ungA', whereas the methyltransferase ungE' provides the (2R,3R)-beta-methylphenylalanine residue incorporated by the module 4 (Probable). UngA' is the main enzyme within the cluster which condenses the 7 residues using its respective 7 modules (Probable). The terminal condensation domain (Ct) is involved in cyclization with D-alanine and thereby releasing of unguisins H and I (Probable).
  Evidence for the pathway: curator inference (PMID:36715406)
Member: Methyltransferase ungE', gene ungE', UniProt A0A2I1D2Q5, EC 2.1.1.-
  Function: Methyltransferase; part of the gene cluster that mediates the biosynthesis of the unguisins, gamma-aminobutyric acid (GABA)-containing fungal cyclic heptapeptides with the amino acid sequence cyclo-(D-Ala1-D-Val2-L-Leu3-beta-MePhe4-D-Ala5-D-Trp6-GABA7) for unguisin H and cyclo-(D-Ala1-D-Ala2-L-Leu3-beta-MePhe4-D-Ala5-D-Trp6-GABA7) for unguisin I (PubMed:36715406). Within the pathway, the methyltransferase ungE' is probably involved in the synthesis of the (2R,3R)-beta-methylphenylalanine residue incorporated by the module 4 of the nonribosomal peptide synthetase (NRPS) ungA' (Probable). The alanine racemase ungC' catalyzes the interconversion of L-alanine and D-alanine, providing the D-alanine which is accepted by the first adenylation domain of ungA' (Probable). UngA' is the main enzyme within the cluster which condenses the 7 residues using its respective 7 modules (Probable). The terminal condensation domain (Ct) is involved in cyclization with D-alanine and thereby releasing of unguisins H and I (Probable). Finally, the hydrolase ungD' catalyzes the hydrolysis between the D-tryptophan and GABA residues of unguisins H and I to produce the corresponding linear peptides (Probable).
  Evidence for the pathway: curator inference (PMID:36715406)

Pathway: Secondary metabolite biosynthesis in Aspergillus campestris (strain IBT 28561).
